72 reactions in ModelSEED biochemistry, ordered through shared intermediates.

1. NAD + CoA + Acetaldehyde <=> NADH + Acetyl-CoA + H+
  acetaldehyde:NAD+ oxidoreductase (CoA-acetylating), rxn00171; EC 1.2.1.10; dG'0 -4.9 +/- 0.6 kcal/mol (openTECR)
2. Pyruvate + Acetaldehyde <=> 4-Hydroxy-2-oxovalerate
  4-hydroxy-2-oxopentanoate pyruvate-lyase (acetaldehyde-forming), rxn00540; EC 4.1.3.39; dG'0 -2.4 +/- 0.5 kcal/mol (eQuilibrator)
3. 4-Hydroxy-2-oxovalerate <=> H2O + (2Z)-2-hydroxypenta-2,4-dienoate
  unnamed reaction, rxn46208; dG'0 5.1 +/- 0.5 kcal/mol (eQuilibrator)
4. H2O + NAD + Salicylaldehyde => NADH + 2 H+ + SALC
  salicylaldehyde:NAD+ oxidoreductase, rxn02107; EC 1.2.1.-, 1.2.1.65; dG'0 -8.5 +/- 0.4 kcal/mol (eQuilibrator)
5. NADH + O2 + 2 H+ + SALC => H2O + NAD + CO2 + Catechol
  salicylate,NADH:oxygen oxidoreductase (1-hydroxylating, decarboxylating), rxn00589; EC 1.14.13.1
6. O2 + Catechol => H+ + 2-Hydroxymuconic semialdehyde
  Catechol:oxygen 2,3-oxidoreductase (decyclizing), rxn00587; EC 1.13.11.2
7. H2O + NAD + 2-Hydroxymuconic semialdehyde => NADH + 2 H+ + 2-Hydroxymuconate
  2-Hydroxymuconate semialdehyde:NAD+ 6-oxidoreductase, rxn01993; EC 1.2.1.32, 1.2.1.85; dG'0 -8.9 +/- 0.4 kcal/mol (eQuilibrator)
8. (2Z)-5-oxohex-2-enedioate <=> 2-Hydroxymuconate
  4-oxalocrotonate tautomerase, rxn24985; EC 5.3.2.-; dG'0 3.9 +/- 0.2 kcal/mol (eQuilibrator)
9. NADH + O2 + H+ + Naphthalene => NAD + cis-1,2-Dihydronaphthalene-1,2-diol
  naphthalene,NADH:oxygen oxidoreductase (1,2-hydroxylating), rxn02125; EC 1.14.12.12
10. NAD + cis-1,2-Dihydronaphthalene-1,2-diol => NADH + H+ + 1,2-Naphthalenediol
  cis-1,2-dihydronaphthalene-1,2-diol:NAD+ 1,2-oxidoreductase, rxn02877; EC 1.3.1.29
11. O2 + 1,2-Naphthalenediol => H+ + 2-Hydroxychromene-2-carboxylate
  naphthalene-1,2-diol:oxygen oxidoreductase, rxn02878; EC 1.13.11.-, 1.13.11.56
12. NADH + O2 + H+ + Toluol => NAD + Toluene-cis-dihydrodiol
  toluene,NADH:oxygen oxidoreductase (1,2-hydroxylating), rxn02539; EC 1.14.12.11
13. NAD + Toluene-cis-dihydrodiol => NADH + H+ + 3-Methylcatechol
  Toluene-cis-1,2-dihydrodiol:NAD+ oxidoreductase, rxn02860; EC 1.3.1.19
14. O2 + 3-Methylcatechol => H+ + 2-Hydroxy-6-oxo-hept-2,4-dienoate
  3-Methylcatechol:oxygen 2,3-oxidoreductase(decyclizing), rxn02861; EC 1.13.11.2
15. H2O + 2-Hydroxy-6-oxo-hept-2,4-dienoate => Acetate + H+ + 2-keto-4-pentenoate
  2-hydroxy-6-oxohepta-2,4-dienoate hydrolase, rxn17395; EC 3.7.1.-; dG'0 -18.5 +/- 0.5 kcal/mol (eQuilibrator)
16. H2O + 2-keto-4-pentenoate <=> 4-Hydroxy-2-oxovalerate
  2-keto-4-pentenoate (vinylpyruvate)hydratase, rxn17400; EC 4.2.1.80; dG'0 -0.6 +/- 0.4 kcal/mol (eQuilibrator)
17. (S)-Mandelate <=> (R)-Mandelate
  mandelate racemase, rxn02688; EC 5.1.2.2; dG'0 0.0 +/- 0.0 kcal/mol (eQuilibrator)
18. (S)-4-Hydroxymandelate <=> (R)-4-Hydroxymandelate
  (S)-4-Hydroxymandelate racemase, rxn02904; EC 5.1.2.2; dG'0 0.0 +/- 0.0 kcal/mol (eQuilibrator)
19. Pyruvate + Salicylaldehyde <=> H2O + trans-O-Hydroxybenzylidenepyruvate
  (3E)-4-(2-hydroxyphenyl)-2-oxobut-3-enoate hydro-lyase, rxn03484; EC 4.1.2.45, 4.2.1.-; dG'0 -2.1 +/- 0.5 kcal/mol (eQuilibrator)
20. trans-O-Hydroxybenzylidenepyruvate => 2-Hydroxychromene-2-carboxylate
  2-hydroxy-2H-chromene-2-carboxylate---(3E)-4-(2-hydroxyphenyl)-2-oxobut-3-enoate isomerase, rxn03485; EC 5.3.99.-, 5.99.1.4
21. Quinate + Quinones <=> 5-Dehydroquinate + Reduced-Quinones
  quinate dehydrogenase (quinone), rxn16901; EC 1.1.5.8
22. 5-Dehydroquinate <=> H2O + 3-Dehydroshikimate
  3-Dehydroquinate hydro-lyase, rxn02213; EC 4.2.1.10; dG'0 -1.3 +/- 0.5 kcal/mol (openTECR)
23. 3-Dehydroshikimate => H2O + Protocatechuate
  3-dehydroshikimate hydro-lyase, rxn01188; EC 4.2.1.118
24. O2 + Protocatechuate => H+ + 2-hydroxy-5-carboxymuconate-6-semialdehyde
  protocatechuate 2,3-dioxygenase, rxn21189
25. H+ + 2-hydroxy-5-carboxymuconate-6-semialdehyde => CO2 + 2-Hydroxymuconic semialdehyde
  5-carboxy-2-hydroxymuconate-6-semialdehyde decarboxylase, rxn21190
26. H2O + 2-Hydroxymuconic semialdehyde => Formate + H+ + 2-keto-4-pentenoate
  HOD hydrolase, rxn18913; EC 3.7.1.9; dG'0 -14.0 +/- 0.5 kcal/mol (eQuilibrator)
27. (S)-4-Hydroxymandelate + Acceptor <=> 4-Hydroxybenzoylformate + Donor-H2
  4-HYDROXYMANDELATE-OXY-RXN.c, rxn18922
28. H+ + 4-Hydroxybenzoylformate => CO2 + p-Hydroxybenzaldehyde
  4-Hydroxybenzoylformate carboxy-lyase, rxn01933; EC 4.1.1.7
29. H2O + NAD + p-Hydroxybenzaldehyde => NADH + 2 H+ + 4-Hydroxybenzoate
  4-hydroxybenzaldehyde:NAD+ oxidoreductase, rxn00957; EC 1.2.1.28, 1.2.1.64; dG'0 -8.4 +/- 0.4 kcal/mol (eQuilibrator)
30. NADPH + O2 + H+ + 4-Hydroxybenzoate => H2O + NADP + Protocatechuate
  4-hydroxybenzoate,NADPH:oxygen oxidoreductase (3-hydroxylating), rxn00962; EC 1.14.13.2, 1.14.13.33
31. O2 + Protocatechuate => H+ + (2Z,4Z)-2-hydroxy-5-carboxymuconate-6-semialdehyde
  unnamed reaction, rxn45990
32. H+ + (2Z,4Z)-2-hydroxy-5-carboxymuconate-6-semialdehyde => CO2 + 2-Hydroxymuconic semialdehyde
  unnamed reaction, rxn45480
33. H2O + NAD + 2-Hydroxymuconic semialdehyde => NADH + 2 H+ + (2Z,4E)-2-hydroxyhexa-2,4-dienedioate
  unnamed reaction, rxn40789; EC 1.2.1.85; dG'0 -8.9 +/- 0.4 kcal/mol (eQuilibrator)
34. (2Z,4E)-2-hydroxyhexa-2,4-dienedioate <=> (3E)-2-oxohex-3-enedioate
  RXN-13120.c, rxn23401; dG'0 -3.9 +/- 0.2 kcal/mol (eQuilibrator)
35. H+ + (3E)-2-oxohex-3-enedioate => CO2 + (2Z)-2-hydroxypenta-2,4-dienoate
  unnamed reaction, rxn48231
36. H+ + (2Z)-5-oxohex-2-enedioate => CO2 + 2-keto-4-pentenoate
  4-oxalocrotonate carboxy-lyase, rxn18926; EC 4.1.1.77
37. (S)-Mandelate + Acceptor <=> Benzoylformate + Donor-H2
  (S)-mandelate dehydrogenase, rxn20168; EC 1.1.99.31
38. H+ + Benzoylformate => CO2 + Benzaldehyde
  benzoylformate carboxy-lyase (benzaldehyde-forming), rxn01294; EC 4.1.1.7
39. H2O + NAD + Benzaldehyde => NADH + 2 H+ + Benzoate
  Benzaldehyde:NAD+ oxidoreductase, rxn01032; EC 1.2.1.28, 1.2.1.29; dG'0 -8.2 +/- 0.4 kcal/mol (eQuilibrator)
40. NADH + O2 + H+ + Benzoate => NAD + cis-1,2-dihydroxybenzoate
  R05621, rxn03897; EC 1.14.12.10
41. NAD + cis-1,2-dihydroxybenzoate => NADH + CO2 + Catechol
  (1R,6S)-1,6-dihydroxycyclohexa-2,4-diene-1-carboxylate:NAD+ oxidoreductase (decarboxylating), rxn00584; EC 1.3.1.25
42. O2 + L-Tryptophan => N-Formyl-L-kynurenine
  indoleamine 2,3-dioxygenase, rxn25059; EC 1.13.11.11, 1.13.11.52
43. H2O + N-Formyl-L-kynurenine <=> Formate + H+ + Kynurenine
  formylkynureninase, rxn19202; EC 3.5.1.9
44. H2O + Kynurenine => L-Alanine + H+ + Anthranilate
  L-kynurenine hydrolase, rxn19993; EC 3.7.1.3; dG'0 -13.9 +/- 0.6 kcal/mol (eQuilibrator)
45. NADH + O2 + 3 H+ + Anthranilate => NAD + CO2 + NH3 + Catechol
  Anthranilate,NADH:oxygen oxidoreductase (1,2-hydroxylating, deaminating, decarboxylating), rxn00594; EC 1.14.12.1
46. Shikimate + Quinones <=> 3-Dehydroshikimate + Reduced-Quinones
  SHIKIMATE-PQQ-RXN.c, rxn27111; EC 1.1.5.8
47. Shikimate + Vitamin K1 <=> 3-Dehydroshikimate + Phytonadiol
  SHIKIMATE-PQQ-RXN.c.metaexp.2-METHYL-3-PHYTYL-14-NAPHTHOQUINONE_CPD-12831, rxn37547; EC 1.1.5.8
48. Quinate + Vitamin K1 <=> 5-Dehydroquinate + Phytonadiol
  quinate dehydrogenase (quinone), rxn35592; EC 1.1.5.8
49. Quinate + p-Benzosemiquinone <=> H+ + Quinol + 5-Dehydroquinate
  quinate dehydrogenase (quinone), rxn35593; EC 1.1.5.8
50. Quinate + 2-Demethylmenaquinone 8 <=> 5-Dehydroquinate + 2-Demethylmenaquinol 8
  quinate dehydrogenase (quinone), rxn35594; EC 1.1.5.8
51. Quinate + Demethylphylloquinone <=> 5-Dehydroquinate + 3-phytyl-1,4-naphtoquinol
  quinate dehydrogenase (quinone), rxn35595; EC 1.1.5.8
52. Shikimate + Demethylphylloquinone <=> 3-Dehydroshikimate + 3-phytyl-1,4-naphtoquinol
  SHIKIMATE-PQQ-RXN.c.metaexp.CPD-12830_CPD-6947, rxn37550; EC 1.1.5.8
53. Shikimate + p-Benzosemiquinone <=> H+ + Quinol + 3-Dehydroshikimate
  SHIKIMATE-PQQ-RXN.c.metaexp.BENZOSEMIQUINONE_HYDROQUINONE, rxn37548; EC 1.1.5.8
54. Shikimate + 2-Demethylmenaquinone 8 <=> 3-Dehydroshikimate + 2-Demethylmenaquinol 8
  SHIKIMATE-PQQ-RXN.c.metaexp.CPD-12115_DEMETHYLMENAQUINONE, rxn37549; EC 1.1.5.8
55. Quinate + Ubiquinone-8 => 5-Dehydroquinate + Ubiquinol-8
  quinate dehydrogenase (quinone), rxn35596; EC 1.1.5.8
56. Quinate + Ubiquinone-9 => 5-Dehydroquinate + ubiquinol(9)
  quinate dehydrogenase (quinone), rxn35597; EC 1.1.5.8
57. Quinate + Ubidecarenone => 5-Dehydroquinate + ubiquinol(10)
  quinate dehydrogenase (quinone), rxn35598; EC 1.1.5.8
58. Shikimate + Ubiquinone-8 => 3-Dehydroshikimate + Ubiquinol-8
  SHIKIMATE-PQQ-RXN.c.metaexp.CPD-9956_UBIQUINONE-8, rxn37551; EC 1.1.5.8
59. Shikimate + Ubiquinone-9 => 3-Dehydroshikimate + ubiquinol(9)
  SHIKIMATE-PQQ-RXN.c.metaexp.CPD-9957_UBIQUINONE-9, rxn37552; EC 1.1.5.8
60. Shikimate + Ubidecarenone => 3-Dehydroshikimate + ubiquinol(10)
  SHIKIMATE-PQQ-RXN.c.metaexp.CPD-9958_UBIQUINONE-10, rxn37553; EC 1.1.5.8
61. Quinate + Quinones <=> (nothing)
  unnamed reaction, rxn42956; EC 1.1.5.8
62. (S)-4-Hydroxymandelate + ETR-Quinones <=> 4-Hydroxybenzoylformate + ETR-Quinols
  unnamed reaction, rxn44763
63. Shikimate + Quinones <=> (nothing)
  unnamed reaction, rxn46590
64. NADPH + O2 + 3 H+ + Anthranilate => NADP + CO2 + NH3 + Catechol
  Anthranilate,NADPH:oxygen oxidoreductase (1,2-hydroxylating, deaminating, decarboxylating), rxn00595; EC 1.14.12.1
65. H2O + L-Kynurenine => L-Alanine + H+ + Anthranilate
  L-Kynurenine hydrolase, rxn00728; EC 3.7.1.3; dG'0 -13.9 +/- 0.6 kcal/mol (eQuilibrator)
66. O2 + 3 H+ + Anthranilate + NADH-P-OR-NOP <=> CO2 + NH3 + Catechol + NAD-P-OR-NOP
  anthranilate hydroxylase, rxn17066; EC 1.14.12.1
67. H2O + NADP + p-Hydroxybenzaldehyde => NADPH + 2 H+ + 4-Hydroxybenzoate
  4-Hydroxybenzaldehyde:NADP+ oxidoreductase, rxn00958; EC 1.2.1.7; dG'0 -8.4 +/- 0.4 kcal/mol (eQuilibrator)
68. H2O + NADP + Benzaldehyde => NADPH + 2 H+ + Benzoate
  benzaldehyde:NADP+ oxidoreductase, rxn01033; EC 1.2.1.7; dG'0 -8.2 +/- 0.4 kcal/mol (eQuilibrator)
69. H2O + 2-Hydroxymuconic semialdehyde => Formate + H+ + (2Z)-2-hydroxypenta-2,4-dienoate
  unnamed reaction, rxn41021; EC 3.7.1.9; dG'0 -9.5 +/- 0.5 kcal/mol (eQuilibrator)
70. H2O + N-Formyl-L-kynurenine => Formate + H+ + L-Kynurenine
  unnamed reaction, rxn41825; EC 3.5.1.9
71. O2 + 3-Methylcatechol => H+ + 2-hydroxy-5-methyl-6-oxohexa-2,4-dienoate
  Methylcatechol 2,3-dioxygenase, rxn42937
72. H2O + 2-hydroxy-5-methyl-6-oxohexa-2,4-dienoate => Acetate + H+ + (2Z)-2-hydroxypenta-2,4-dienoate
  unnamed reaction, rxn45338; dG'0 -14.7 +/- 0.7 kcal/mol (eQuilibrator)

These steps belong to the MetaCyc pathway superpathway of aromatic compound degradation via 2-hydroxypentadienoate.
Classes: Aromatic Compound Degradation; Degradation/Utilization/Assimilation
Contains: 2-hydroxypenta-2,4-dienoate degradation; 4-hydroxymandelate degradation; anthranilate degradation I (aerobic); benzoate degradation I (aerobic); catechol degradation I (meta-cleavage pathway); catechol degradation II (meta-cleavage pathway); catechol degradation to 2-hydroxypentadienoate I; catechol degradation to 2-hydroxypentadienoate II; L-tryptophan degradation I (via anthranilate); mandelate degradation I; meta cleavage pathway of aromatic compounds; naphthalene degradation (aerobic); naphthalene degradation to acetyl-CoA; protocatechuate degradation III (para-cleavage pathway); quinate degradation I; salicylate degradation I; shikimate degradation I; toluene degradation to 2-hydroxypentadienoate (via toluene-cis-diol); toluene degradation V (aerobic) (via toluene-cis-diol)